ADRB1: pathway-derived functional interactions
Reactome functional interaction network. Organism: Homo sapiens.

ADRB1 acts on and is acted on by [activation] ADRB3.
ADRB1 is acted on by [catalysis, same complex, shared input] GNAS, GNB1, GNG2.
ADRB1 is acted on by [catalysis, shared input] ADORA2B.
ADRB1 is acted on by [catalysis] GRK1, GRK2, GRK3, GRK4, GRK5, GRK6, GRK7.
ADRB1 is functionally linked, without direction, to [same complex, shared input] ARRB1, ARRB2, GNAL, GNG10, GNG12, GNG3, GNG4, GNG5, GNG7, GNG8, GNGT1, GNGT2.
ADRB1 is functionally linked, without direction, to [same reaction] ADRB2.